# otoconin-90
KEGG ortholog K25712
Symbol: OC90

Functional classification
* KEGG Orthology (KO) > Not Included in Pathway or Brite > Unclassified: signaling and cellular processes > Structural proteins

Genes in model organisms
* Homo sapiens (human): OC90
* Mus musculus (house mouse): Oc90
* Rattus norvegicus (rat): Oc90
* Danio rerio (zebrafish): oc90

References
* Yang H et al. Matrix recruitment and calcium sequestration for spatial specific otoconia development. PLoS One 6:e20498 (2011) PMID:21655225
